Compound: L-Tagatose
KEGG compound C21523

## Properties
Formula: C6H12O6
Exact mass: 180.0634
Mol weight: 180.16

## Reactions
Galactitol + NAD+ <=> L-Tagatose + NADH + H+ (R11637, EC 1.1.1.406)

## Cross-references
CAS: 17598-82-2
PubChem: 336445161
PDB-CCD: LTG[PDBj]
